Target: THPO
Organism: Homo sapiens
Identifier: P40225
Protein name: Thrombopoietin

Regulation collected from pathway and interaction resources:
Signalling regulators without a cited paper, each activates THPO: HGF, IL6, TGFB1 [Wang]
Small molecules without a cited paper, each acts on THPO: 2478, 4212, 9444 [CancerDrugsDB]

Intercellular roles and location: extracellular, intracellular, ligand, secreted
SignaLink pathways: JAK/STAT